Reaction: (6E)-8-oxogeranial + NADPH = eugenol + NADP(+)
Not balanced or not checked.
Compounds:
- (6E)-8-oxogeranial (MNXM1790; chebi:64239), C10H14O2, charge 0, SMILES C/C(C=O)=C\CC/C(C)=C/C=O
- NADPH (MNXM738702; chebi:57783), C21H26N7O17P3, charge -4, SMILES NC(=O)C1=CN([C@@H]2O[C@H](COP(=O)([O-])OP(=O)([O-])OC[C@H]3O[C@@H](N4C=NC5=C4N=CN=C5N)[C@H](OP(=O)([O-])[O-])[C@@H]3O)[C@@H](O)[C@H]2O)C=CC1
- eugenol (MNXM3594; chebi:4917), C10H12O2, charge 0, SMILES C=CCC1=CC(OC)=C(O)C=C1
- NADP(+) (MNXM5; chebi:58349), C21H25N7O17P3, charge -3, SMILES NC(=O)C1=CC=C[N+]([C@@H]2O[C@H](COP(=O)([O-])OP(=O)([O-])OC[C@H]3O[C@@H](N4C=NC5=C4N=CN=C5N)[C@H](OP(=O)([O-])[O-])[C@@H]3O)[C@@H](O)[C@H]2O)=C1

The same reaction in each source database:
- ModelSEED: NADP + 3 H+ + Eugenol = NADPH + 8-Oxogeranial

Names: alcohol dehydrogenase [NAD(P)+]; ALCOHOL-DEHYDROGENASE-NADP+-RXN.c.metaexp.CPD-6481_CPD-9978_NADP_NADPH; alcohol dehydrogenase [NAD(P)]; alcohol:NAD(P)+ oxidoreductase; aldehyde reductase (NADPH/NADH); retinal reductase; alcohol dehydrogenase [NAD(P)(+)]
EC numbers: 1.1.1.71 (alcohol dehydrogenase [NAD(P)(+)])
Source identifiers: ModelSEED rxn36073
MetaNetX MNXR181407
